MNXR174367: pullulan 4-glucanohydrolase (isopanose-forming)

Reaction: 6-alpha-maltosylglucose (MNXM732025) = pullulan (MNXM741325) + H2O (WATER)
Not balanced or not checked.
Compounds:
- 6-alpha-maltosylglucose (MNXM732025; chebi:28191), C18H32O16, charge 0, SMILES OC[C@H]1O[C@H](O[C@H]2[C@H](O)[C@@H](O)[C@@H](OC[C@H]3OC(O)[C@H](O)[C@@H](O)[C@@H]3O)O[C@@H]2CO)[C@H](O)[C@@H](O)[C@@H]1O
- pullulan (MNXM741325; metacycM:Pullulans), C54H91O46*, charge 0, SMILES [*]O[C@H]1O[C@H](CO)[C@@H](O[C@H]2O[C@H](CO)[C@@H](O[C@H]3O[C@H](CO[C@H]4O[C@H](CO)[C@@H](O[C@H]5O[C@H](CO)[C@@H](O[C@H]6O[C@H](CO[C@H]7O[C@H](CO)[C@@H](O[C@H]8O[C@H](CO)[C@@H](O[C@H]9O[C@H](CO)[C@@H](O)[C@H](O)[C@H]9O)[C@H](O)[C@H]8O)[C@H](O)[C@H]7O)[C@@H](O)[C@H](O)[C@H]6O)[C@H](O)[C@H]5O)[C@H](O)[C@H]4O)[C@@H](O)[C@H](O)[C@H]3O)[C@H](O)[C@H]2O)[C@H](O)[C@H]1O
- H2O (WATER; mnx:WATER), H2O, charge 0, SMILES [H]O[H]
EC numbers: 3.2.1.57 (isopullulanase)

The same reaction in each source database:
- ModelSEED rxn17976 (pullulan 4-glucanohydrolase (isopanose-forming); 3.2.1.57-RXN.c; isopullulanase): H2O + Pullulans = alpha-D-glucopyranosyl-(1->4)-[alpha-D-glucopyranosyl-(1->6)]-D-glucose
